GLRX2 (Homo sapiens): relations recorded in Comparative Toxicogenomics Database
Pathway Commons computed the links between genes from records about chemicals. Many just mean that two genes share a chemical or a treatment in the cited papers.

GLRX2 has its expression controlled by NOG [PMID 27188386]; PIK3CA [PMID 20453058].
GLRX2 is affected by (-)-epigallocatechin 3-gallate [PMID 22079256]; 17beta-hydroxy-5alpha-androstan-3-one [PMID 29581250]; 2,3,7,8-tetrachlorodibenzodioxine [PMID 23152189]; Copper [PMID 24690739]; Lactic Acid [PMID 30851411]; N(alpha)-methyl-L-tryptophan [PMID 31054353]; Resveratrol [PMID 19371625]; all-trans-retinoic acid [PMID 33167477]; aristolochic acid A [PMID 33212167]; benzo[a]pyrene [PMID 22228805, 27901495, 31255691]; bisphenol A [PMID 19371625, 25181051]; cannabidiol [PMID 27714895]; carbamazepine [PMID 25979313]; cisplatin [PMID 27392435]; dibenzo[a,l]pyrene [PMID 31255691]; disulfiram [PMID 24690739]; dorsomorphin [PMID 27188386]; genistein [PMID 19371625]; isotretinoin [PMID 20436886]; mercury dibromide [PMID 26272509, 27188386]; methyl methanesulfonate [PMID 23649840]; methylmercury chloride [PMID 28001369, 29581082]; mono(2-ethylhexyl) phthalate [PMID 23360888]; panobinostat [PMID 26272509, 27188386]; phenylmercury acetate [PMID 26272509, 27188386].
GLRX2 is affected by potassium chromate [PMID 22079256]; quercetin [PMID 21632981]; sunitinib [PMID 31533062]; trichostatin A [PMID 24935251, 26272509, 27188386]; valproic acid [PMID 23179753, 24383497, 24935251, 25979313, 26272509, 27188386 and 1 more]; zearalenone [PMID 19371625].